Diglucosyl-1,2 dimyristoylglycerol (cpd15729) in ModelSEED biochemistry

formula C43H80O15, charge 0, mass 836.0

Formed in:
- UDP-glucose + Monoglucosyl-1,2 dimyristoylglycerol <=> UDP + H+ + Diglucosyl-1,2 dimyristoylglycerol (rxn10272)
Consumed in:
- 0.01816 phosphatidylethanolamine ditetradecanoyl + 0.07327 phosphatidylethanolamine dihexadecanoyl + 0.02483 phosphatidylethanolamine dioctadecanoyl + 0.005699 Phosphatidylglycerol ditetradecanoyl + 0.02308 Phosphatidylglycerol dihexadecanoyl + 0.007846 Phosphatidylglycerol dioctadecanoyl + 0.05369 Diisoheptadecanoylphosphatidylethanolamine + 0.1262 Dianteisoheptadecanoylphosphatidylethanolamine + 0.008684 Diisotetradecanoylphosphatidylethanolamine + 0.1459 Diisopentadecanoylphosphatidylethanolamine + 0.2473 Dianteisopentadecanoylphosphatidylethanolamine + 0.0341 Diisohexadecanoylphosphatidylethanolamine + 0.008709 Triglucosyl-1,2 dipalmitoylglycerol + 0.002095 Triglucosyl-1,2 dimyristoylglycerol + 0.003029 Triglucosyl-1,2 distearoylglycerol + 0.006468 Triglucosyl-1,2 diisoheptadecanoylglycerol + 0.0152 Triglucosyl-1,2 dianteisoheptadecanoylglycerol + 0.001002 Triglucosyl-1,2 diisotetradecanoylglycerol + 0.0171 Triglucosyl-1,2 diisopentadecanoylglycerol + 0.02897 Triglucosyl-1,2 dianteisopentadecanoylglycerol + 0.004053 Triglucosyl-1,2 diisohexadecanoylglycerol + 0.01694 Diisoheptadecanoylphosphatidylglycerol + 0.03982 Dianteisoheptadecanoylphosphatidylglycerol + 0.002726 Diisotetradecanoylphosphatidylglycerol + 0.04589 Diisopentadecanoylphosphatidylglycerol + 0.07776 Dianteisopentadecanoylphosphatidylglycerol + 0.01074 Diisohexadecanoylphosphatidylglycerol + 0.01447 Diglucosyl-1,2 dipalmitoylglycerol + 0.003517 Diglucosyl-1,2 dimyristoylglycerol + 0.004989 Diglucosyl-1,2 distearoylglycerol + 0.0107 Diglucosyl-1,2 diisoheptadecanoylglycerol + 0.02515 Diglucosyl-1,2 dianteisoheptadecanoylglycerol + 0.001682 Diglucosyl-1,2 diisotetradecanoylglycerol + 0.02855 Diglucosyl-1,2 diisopentadecanoylglycerol + 0.04838 Diglucosyl-1,2 dianteisopentadecanoylglycerol + 0.006735 Diglucosyl-1,2 diisohexadecanoylglycerol + 0.01119 Monoglucosyl-1,2 dipalmitoylglycerol + 0.00276 Monoglucosyl-1,2 dimyristoylglycerol + 0.003807 Monoglucosyl-1,2 distearoylglycerol + 0.008216 Monoglucosyl-1,2 diisoheptadecanoylglycerol + 0.01931 Monoglucosyl-1,2 dianteisoheptadecanoylglycerol + 0.00132 Monoglucosyl-1,2 diisotetradecanoylglycerol + 0.02224 Monoglucosyl-1,2 diisopentadecanoylglycerol + 0.03768 Monoglucosyl-1,2 dianteisopentadecanoylglycerol + 0.005208 Monoglucosyl-1,2 diisohexadecanoylglycerol + 0.002845 Palmitoyllysylphophatidylglycerol + 0.0006934 Myristoyllysylphophatidylglycerol + 0.0009777 Stearoyllysylphophatidylglycerol + 0.0021 Isoheptadecanoyllysylphophatidylglycerol + 0.004935 Anteisoheptadecanoyllysylphophatidylglycerol + 0.0003316 Isotetradecanoyllysylphophatidylglycerol + 0.005621 Isopentadecanoyllysylphophatidylglycerol + 0.009523 Anteisopentadecanoyllysylphophatidylglycerol + 0.001324 Isohexadecanoyllysylphophatidylglycerol + 0.0005977 Palmitoylcardiolipin (B. subtilis) + 0.0001484 Myristoylcardiolipin (B. subtilis) + 0.0002022 Stearoylcardiolipin (B. subtilis) + 0.0004375 Isoheptadecanoylcardiolipin (B. subtilis) + 0.001028 Anteisoheptadecanoylcardiolipin (B. subtilis) + 0.001192 Isopentadecanoylcardiolipin (B. subtilis) + 0.002019 Anteisopentadecanoylcardiolipin (B. subtilis) + 0.0002781 Isohexadecanoylcardiolipin (B. subtilis) <=> Lipid composition of B. subtilis (rxn10201)
- UDP-glucose + Diglucosyl-1,2 dimyristoylglycerol <=> UDP + H+ + Triglucosyl-1,2 dimyristoylglycerol (rxn10245)
- 24 CDPglycerol + Diglucosyl-1,2 dimyristoylglycerol <=> 24 CMP + 24 H+ + Myristoyllipoteichoic acid (n=24), linked, unsubstituted (rxn10290, EC 2.7.8.12)
- 0.0115188 Phosphatidylglycerol ditetradecanoyl + 0.0466491 Phosphatidylglycerol dihexadecanoyl + 0.0158583 Phosphatidylglycerol dioctadecanoyl + 0.0176025 Triglucosyl-1,2 dipalmitoylglycerol + 0.00423439 Triglucosyl-1,2 dimyristoylglycerol + 0.00612218 Triglucosyl-1,2 distearoylglycerol + 0.0130731 Triglucosyl-1,2 diisoheptadecanoylglycerol + 0.0307221 Triglucosyl-1,2 dianteisoheptadecanoylglycerol + 0.00202523 Triglucosyl-1,2 diisotetradecanoylglycerol + 0.0345623 Triglucosyl-1,2 diisopentadecanoylglycerol + 0.0585539 Triglucosyl-1,2 dianteisopentadecanoylglycerol + 0.00819188 Triglucosyl-1,2 diisohexadecanoylglycerol + 0.0342389 Diisoheptadecanoylphosphatidylglycerol + 0.0804838 Dianteisoheptadecanoylphosphatidylglycerol + 0.00550976 Diisotetradecanoylphosphatidylglycerol + 0.0927524 Diisopentadecanoylphosphatidylglycerol + 0.157168 Dianteisopentadecanoylphosphatidylglycerol + 0.0217076 Diisohexadecanoylphosphatidylglycerol + 0.0292466 Diglucosyl-1,2 dipalmitoylglycerol + 0.00710852 Diglucosyl-1,2 dimyristoylglycerol + 0.0100837 Diglucosyl-1,2 distearoylglycerol + 0.0216267 Diglucosyl-1,2 diisoheptadecanoylglycerol + 0.0508329 Diglucosyl-1,2 dianteisoheptadecanoylglycerol + 0.00339964 Diglucosyl-1,2 diisotetradecanoylglycerol + 0.057705 Diglucosyl-1,2 diisopentadecanoylglycerol + 0.0977851 Diglucosyl-1,2 dianteisopentadecanoylglycerol + 0.0136127 Diglucosyl-1,2 diisohexadecanoylglycerol + 0.0226171 Monoglucosyl-1,2 dipalmitoylglycerol + 0.00557848 Monoglucosyl-1,2 dimyristoylglycerol + 0.00769467 Monoglucosyl-1,2 distearoylglycerol + 0.0166061 Monoglucosyl-1,2 diisoheptadecanoylglycerol + 0.0390292 Monoglucosyl-1,2 dianteisoheptadecanoylglycerol + 0.00266797 Monoglucosyl-1,2 diisotetradecanoylglycerol + 0.0449513 Monoglucosyl-1,2 diisopentadecanoylglycerol + 0.0761584 Monoglucosyl-1,2 dianteisopentadecanoylglycerol + 0.0105264 Monoglucosyl-1,2 diisohexadecanoylglycerol + 0.00575028 Palmitoyllysylphophatidylglycerol + 0.00140149 Myristoyllysylphophatidylglycerol + 0.00197612 Stearoyllysylphophatidylglycerol + 0.0042445 Isoheptadecanoyllysylphophatidylglycerol + 0.00997457 Anteisoheptadecanoyllysylphophatidylglycerol + 0.000670226 Isotetradecanoyllysylphophatidylglycerol + 0.0113611 Isopentadecanoyllysylphophatidylglycerol + 0.0192478 Anteisopentadecanoyllysylphophatidylglycerol + 0.00267606 Isohexadecanoyllysylphophatidylglycerol + 0.00120806 Palmitoylcardiolipin (B. subtilis) + 0.000299945 Myristoylcardiolipin (B. subtilis) + 0.000408685 Stearoylcardiolipin (B. subtilis) + 0.00088427 Isoheptadecanoylcardiolipin (B. subtilis) + 0.00207778 Anteisoheptadecanoylcardiolipin (B. subtilis) + 0.00240926 Isopentadecanoylcardiolipin (B. subtilis) + 0.00408078 Anteisopentadecanoylcardiolipin (B. subtilis) + 0.000562093 Isohexadecanoylcardiolipin (B. subtilis) <=> Lipid composition of B. subtilis (rxn13568)